Reaction: alpha-D-glucose 1-phosphate [side 1] + 2 phosphate [side 2] = alpha-D-glucose 1-phosphate [side 2] + 2 phosphate [side 1]
Mass and charge balanced. Transport between compartments.
Compounds:
- alpha-D-glucose 1-phosphate (MNXM1364214; chebi:58601), C6H11O9P, charge -2, SMILES O=P([O-])([O-])O[C@H]1O[C@H](CO)[C@@H](O)[C@H](O)[C@H]1O
- phosphate (MNXM9; chebi:43474), HO4P, charge -2, SMILES [H]OP(=O)([O-])[O-]

The same reaction in each source database:
- ModelSEED: 2 Phosphate [inside] + Glucose-1-phosphate [outside] = 2 Phosphate [outside] + Glucose-1-phosphate [inside]

Names: Glucose-1-phosphate transport via phosphate antiport; G1Pt6_2

Source identifiers: ModelSEED rxn05562
MetaNetX MNXR153684
